PPP1R12A (protein phosphatase 1 regulatory subunit 12A)
Homo sapiens, PhosphoSitePlus regulatory sites

Protein type: Motility/polarity/chemotaxis; PHOSPHATASE; Protein phosphatase, regulatory subunit
UniProt: O14974

Modified sites with a known effect (13):
- S20 phosphorylation: QLKRWIGsETDLEPP | function: protein degradation; molecular association, regulation; ubiquitination | protein binding: PPP1CB (induced) | PMID 29262732
- K442 monomethylation: TWRLGLRkTGSYGAL | function: protein stabilization | PMID 21115810
- S445 phosphorylation: LGLRKTGsYGALAEI | function: molecular association, regulation | process: cell adhesion, altered | protein binding: 14-3-3 beta (induced) | PMID 20354225
- S472 phosphorylation: AGVTRSAsSPRLSSS | function: molecular association, regulation | process: cell adhesion, altered | protein binding: 14-3-3 beta (induced) | PMID 20354225
- S473 phosphorylation: GVTRSASsPRLSSSL | function: molecular association, regulation; enzymatic activity, inhibited | process: cell cycle regulation | protein binding: PPP2R2C (disrupted); PPP2R3B (induced); PPP2R5C (disrupted); PPP2R3A (induced) | PMID 32900880
- S507 phosphorylation: TIPRRLAsTSDIEEK | process: cytoskeletal reorganization | PMID 37064875
- T577 O-GlcNAc: TTSTPTVtSAAGLQK | function: molecular association, regulation; phosphorylation | process: cell cycle regulation | protein binding: PLK1 (disrupted) | note: inhibits CDK1-dependent phosphorylation at MYPT1 S473, regulates mitotic progression and centrosome integrity | PMID 32295844
- S585 O-GlcNAc: SAAGLQKsLLSSTST | function: molecular association, regulation; phosphorylation | process: cell cycle regulation | protein binding: PLK1 (disrupted) | note: inhibits CDK1-dependent phosphorylation at MYPT1 S473, regulates mitotic progression and centrosome integrity | PMID 32295844
- S589 O-GlcNAc: LQKSLLSsTSTTTKI | function: molecular association, regulation; phosphorylation | process: cell cycle regulation | protein binding: PLK1 (disrupted) | note: inhibits CDK1-dependent phosphorylation at MYPT1 S473, regulates mitotic progression and centrosome integrity | PMID 32295844
- S601 O-GlcNAc: TKITTGSsSAGTQSS | function: molecular association, regulation; phosphorylation | process: cell cycle regulation | protein binding: PLK1 (disrupted) | note: inhibits CDK1-dependent phosphorylation at MYPT1 S473, regulates mitotic progression and centrosome integrity | PMID 32295844
- T696 phosphorylation: ARQSRRStQGVTLTD | function: enzymatic activity, inhibited; intracellular localization; phosphorylation | process: cell motility, induced; cell growth, inhibited; cell differentiation, induced; cell adhesion, induced; cytoskeletal reorganization; signaling pathway regulation | PMID 16038801; 31834925; 33762326; 33802280; 35594862
- T853 phosphorylation: PREKRRStGVSFWTQ | function: enzymatic activity, inhibited; phosphorylation | process: cell motility, induced; cell growth, inhibited; cell differentiation, induced; cell adhesion, induced; cytoskeletal reorganization; signaling pathway regulation | PMID 31834925; 33802280; 35594862; 37064875
- S910 phosphorylation: SLLGRSGsYSYLEER | process: cell adhesion, altered | PMID 20354225
